LRRK2-NFATc2 Pathway Associated with Neuroinflammation May Be a Potential Therapeutic Target for Parkinson’s Disease
LRRK2-NFATc2 Pathway Associated with Neuroinflammation May Be a Potential Therapeutic Target for Parkinson’s Disease. Youcui Wang, et al. J Inflamm Res. 2021;14:2583-2586. PMC8217840, F1

Neuron-released α-synuclein activated microglia through TLR2, and subsequently activated LRRK2 kinase. NFATc2, as a kinase substrate of LRRK2, was directly phosphorylated, which accelerated nuclear translocation of NFATc2 where cytokine/chemokine gene expression such as IL-6 and TNF-α, were upregulated by NFATc2 transcriptional activity. This resulted in a neurotoxic inflammatory environment, which in return aggravated the neuronal degeneration in a mouse model of PD. Data from Kim et al.

Possible Homo sapiens genes, matched automatically to the figure's text: TLR2, LRRK2, NFATC2
